MNXR132376: reaction in the MetaNetX namespace

Reaction: Alpha-glycerophosphate oxidase + sulfite = Enzyme-FAD-ligand complex
Not balanced or not checked.
Compounds:
- Alpha-glycerophosphate oxidase (MNXM166963; sabiorkM:29492)
- sulfite (MNXM726339; chebi:17359), O3S, charge -2, SMILES O=S([O-])[O-]
- Enzyme-FAD-ligand complex (MNXM167686; sabiorkM:29491)

The same reaction in each source database:
- SABIO-RK 13834: Sulfite + Alpha-glycerophosphate oxidase = Enzyme-FAD-ligand complex
